Organism: Cupriavidus taiwanensis (strain DSM 17343 / BCRC 17206 / CCUG 44338 / CIP 107171 / LMG 19424 / R1) (Ralstonia taiwanensis (strain LMG 19424))

Sub-pathway: L-kynurenine from L-tryptophan
Step 2 of 2: Kynurenine formamidase, gene kynB (RALTA_A2303), UniProt B3R5Q1, EC 3.5.1.9
  N-formyl-L-kynurenine + H2O = L-kynurenine + formate + H(+) [RHEA:13009]
  Cofactors: Zn(2+)
  Evidence for the pathway: by sequence model

Pathway: L-tryptophan degradation via kynurenine pathway (amino-acid degradation) in Cupriavidus taiwanensis (strain DSM 17343 / BCRC 17206 / CCUG 44338 / CIP 107171 / LMG 19424 / R1) (Ralstonia taiwanensis (strain LMG 19424)).
